Reaction: 3-oxodecanoyl-[ACP] (MNXM1091248) + CO2 (MNXM13) + CoA (MNXM727276) = octanoyl-CoA (MNXM1093479) + carboxyacetyl-[acyl-carrier protein] (MNXM731937)
Not balanced or not checked.
Compounds:
- 3-oxodecanoyl-[ACP] (MNXM1091248; rheaG:9637)
- CO2 (MNXM13; chebi:16526), CO2, charge 0, SMILES O=C=O
- CoA (MNXM727276; chebi:57287), C21H32N7O16P3S, charge -4, SMILES CC(C)(COP(=O)([O-])OP(=O)([O-])OC[C@H]1O[C@@H](N2C=NC3=C2N=CN=C3N)[C@H](O)[C@@H]1OP(=O)([O-])[O-])[C@@H](O)C(=O)NCCC(=O)NCCS
- octanoyl-CoA (MNXM1093479; chebi:57386), C29H46N7O17P3S, charge -4, SMILES CCCCCCCC(=O)SCCNC(=O)CCNC(=O)[C@H](O)C(C)(C)COP(=O)([O-])OP(=O)([O-])OC[C@H]1O[C@@H](N2C=NC3=C2N=CN=C3N)[C@H](O)[C@@H]1OP(=O)([O-])[O-]
- carboxyacetyl-[acyl-carrier protein] (MNXM731937; chebi:17330), C3H3O3S*, charge 0, SMILES [*]SC(=O)CC(=O)O

The same reaction in each source database:
- Rhea: octanoyl-CoA + malonyl-[ACP] + H(+) = 3-oxodecanoyl-[ACP] + CO2 + CoA

Names: beta-ketodecanoyl-[acyl-carrier-protein] synthase
EC numbers: 2.3.1.207 (beta-ketodecanoyl-[acyl-carrier-protein] synthase)
Source identifiers: Rhea 42264
MetaNetX MNXR168146
